L-methionine biosynthesis via salvage pathway in Drosophila sechellia (Fruit fly)

Class: Amino-acid biosynthesis

Sub-pathway: L-methionine from S-methyl-5-thio-alpha-D-ribose 1-phosphate
Step 1 of 6: Methylthioribose-1-phosphate isomerase, gene GM12085, UniProt B4I029, EC 5.3.1.23
  5-(methylsulfanyl)-alpha-D-ribose 1-phosphate = 5-(methylsulfanyl)-D-ribulose 1-phosphate [RHEA:19989]
  Location: Cytoplasm. Nucleus
  Evidence for the pathway: by sequence model
Step 2 of 6: Probable methylthioribulose-1-phosphate dehydratase, gene GM17635, UniProt B4IG61, EC 4.2.1.109
  5-(methylsulfanyl)-D-ribulose 1-phosphate = 5-methylsulfanyl-2,3-dioxopentyl phosphate + H2O [RHEA:15549]
  Cofactors: Zn(2+)
  Location: Cytoplasm
  Evidence for the pathway: by sequence model
Step 3 of 6: Enolase-phosphatase E1, gene GM10653, UniProt B4I3X6, EC 3.1.3.77
  5-methylsulfanyl-2,3-dioxopentyl phosphate + H2O = 1,2-dihydroxy-5-(methylsulfanyl)pent-1-en-3-one + phosphate [RHEA:21700]
  Cofactors: Mg(2+)
  Location: Cytoplasm. Nucleus
  Function: Bifunctional enzyme that catalyzes the enolization of 2,3-diketo-5-methylthiopentyl-1-phosphate (DK-MTP-1-P) into the intermediate 2-hydroxy-3-keto-5-methylthiopentenyl-1-phosphate (HK-MTPenyl-1-P), which is then dephosphorylated to form the acireductone 1,2-dihydroxy-3-keto-5-methylthiopentene (DHK-MTPene).
  Evidence for the pathway: by sequence model
Step 4 of 6: Enolase-phosphatase E1, gene GM10653, UniProt B4I3X6, EC 3.1.3.77
  5-methylsulfanyl-2,3-dioxopentyl phosphate + H2O = 1,2-dihydroxy-5-(methylsulfanyl)pent-1-en-3-one + phosphate [RHEA:21700]
  Cofactors: Mg(2+)
  Location: Cytoplasm. Nucleus
  Evidence for the pathway: by sequence model
